Organism: Homo sapiens

Regulation collected from pathway and interaction resources:
AR (Androgen receptor) regulates transcription of [this gene product] [ARACNe-GTEx, HTRIdb, ReMap, DoRothEA confidence C; PMID 20610535]
E2F4 (Transcription factor E2F4) regulates transcription of [this gene product] [HTRIdb; PMID 17531812]
FOXP3 (Forkhead box protein P3) regulates transcription of [this gene product] [HTRIdb; PMID 20554955]
hsa-miR-125b targets the mRNA of [this gene product] [miRTarBase; PMID 22693547, 27220320]
hsa-miR-887-3p targets the mRNA of [this gene product] [miRTarBase; PMID 32801863]
Binding partners, no direction known: ADGRB2 [HPRD, InnateDB; PMID 14697242]; EPB41L1 [HPRD, InnateDB; PMID 14697242]; HMGCR [HPRD, InnateDB; PMID 14697242]; HSP90AB1 [HPRD, InnateDB; PMID 14697242]; ITPR1 [HPRD, InnateDB; PMID 14697242]; KIF1B [HPRD, InnateDB; PMID 14697242]; SMAD1 [HPRD, SPIKE; PMID 15231748]; TAX1BP1 [HPRD, InnateDB, Lit-BM-17; PMID 14697242]; TUBA1B [Adhesome, InnateDB; PMID 14697242]; TUBA4A [HPRD, SPIKE; PMID 14697242]

Intercellular roles and location: intracellular

Target: STARD13
Identifier: Q9Y3M8
Protein name: StAR-related lipid transfer protein 13